Reaction: NADH (MNXM10) + H(+) (MNXM1) + a (2E)-enoylpimeloyl-[acp] methyl ester (MNXM727024) = pimeloyl-pantetheine-4-phosphorylserine methyl ester residue (MNXM727681) + NAD(+) (MNXM8)
Mass and charge balanced.
Compounds:
- NADH (MNXM10; chebi:57945), C21H27N7O14P2, charge -2, SMILES NC(=O)C1=CN([C@@H]2O[C@H](COP(=O)([O-])OP(=O)([O-])OC[C@H]3O[C@@H](N4C=NC5=C4N=CN=C5N)[C@H](O)[C@@H]3O)[C@@H](O)[C@H]2O)C=CC1
- H(+) (MNXM1; mnx:PROTON), H, charge 1, SMILES [H+]
- a (2E)-enoylpimeloyl-[acp] methyl ester (MNXM727024; metacycM:Enoylpimeloyl-ACP-methyl-esters), C22H35N3O11PS*2, charge -1, SMILES [*]N[C@@H](COP(=O)([O-])OCC(C)(C)[C@@H](O)C(=O)NCCC(=O)NCCSC(=O)/C=C/CCCC(=O)OC)C([*])=O
- pimeloyl-pantetheine-4-phosphorylserine methyl ester residue (MNXM727681; chebi:82735), C22H37N3O11PS*2, charge -1, SMILES [*]N[C@@H](COP(=O)([O-])OCC(C)(C)[C@@H](O)C(=O)NCCC(=O)NCCSC(=O)CCCCCC(=O)OC)C([*])=O
- NAD(+) (MNXM8; chebi:57540), C21H26N7O14P2, charge -1, SMILES NC(=O)C1=CC=C[N+]([C@@H]2O[C@H](COP(=O)([O-])OP(=O)([O-])OC[C@H]3O[C@@H](N4C=NC5=C4N=CN=C5N)[C@H](O)[C@@H]3O)[C@@H](O)[C@H]2O)=C1

The same reaction in each source database:
- MetaCyc: a pimeloyl-[acp] methyl ester + NAD+ <= a (2E)-enoylpimeloyl-[acp] methyl ester + NADH + H+

Names: enoyl-[acyl-carrier-protein] reductase (NADH)
EC numbers: 1.3.1.9 (enoyl-[acyl-carrier-protein] reductase (NADH))
Source identifiers: MetaCyc RXN-11482
MetaNetX MNXR116970
